MNXR163213: UDP glucosyltransferase monoacylglycerol

Reaction: 1 2 diacylglycerol lactis specific + 100 UDP-alpha-D-glucose = Monoglucosyl 1 2 diacylglycerol + 100 UDP
Not balanced or not checked.

The same reaction in each source database:
- BiGG UGT1_LLA (UDP glucosyltransferase monoacylglycerol): H+ + UDP C9H11N2O12P2 + 0.01 Monoglucosyl 1 2 diacylglycerol = UDPglucose + 0.01 1 2 diacylglycerol  lactis specific
